EC 1.1.1.409: 4-phospho-D-erythronate 3-dehydrogenase

Class: Oxidoreductases (EC 1.-.-.-) > Acting on the CH-OH group of donors (EC 1.1.-.-) > With NAD(+) or NADP(+) as acceptor (EC 1.1.1.-)
Reaction catalysed:
- 4-phospho-D-erythronate + NAD(+) = dihydroxyacetone phosphate + CO2 + NADH
Rhea reactions: 4-phospho-D-erythronate + NAD(+) = dihydroxyacetone phosphate + CO2 + NADH (RHEA:52408)
Comments:
- The enzyme, characterized from bacteria, is involved in a pathway for D-erythronate catabolism.
Cofactors recorded on its proteins: a divalent metal cation (1)

Swiss-Prot proteins (1 in 1 organisms):
- Heliobacterium modesticaldum (strain ATCC 51547 / Ice1): pdxA2 (B0TBI8)
